EIF5A hypusination in Aspergillus fumigatus (strain ATCC MYA-4609 / CBS 101355 / FGSC A1100 / Af293) (Neosartorya fumigata)

Class: Protein modification

Member: Deoxyhypusine hydroxylase, gene lia1, UniProt Q4WHG5, EC 1.14.99.29
  [eIF5A protein]-deoxyhypusine + AH2 + O2 = [eIF5A protein]-hypusine + A + H2O [RHEA:14101]
  Cofactors: Fe(2+)
  Location: Cytoplasm. Nucleus
  Evidence for the pathway: by sequence model
